Pathway figure: Utilization of Microalgae and Duckweed as Sustainable Protein Sources for Food and Feed: Nutritional Potential and Functional Applications
Paper: Utilization of
Microalgae and Duckweed as Sustainable
Protein Sources for Food and Feed: Nutritional Potential and Functional
Applications. Yingjie Song, et al. J Agric Food Chem. 2025 Feb 26;73(8). PMC11869299, F1
Possible Homo sapiens genes, matched automatically to the figure's text: PAEP, PREP, PTPN22, WDTC1, ATP8A2

Caption: Biosynthetic pathway of carbon dioxide conversion into organic compounds in microalgae and duckweed
